Organism: Homo sapiens
Source: HumanCyc 17.1

Steps:
1. UTP + H2O + L-glutamine + ATP => ADP + 2 H+ + L-glutamate + phosphate + CTP (EC 6.3.4.2)
   enzyme: CTP synthase, encoded by CTPS1; evidence: experimental, PMID 16179339. Note: The catalytic conversion of UTP to CTP is accomplished by the enzyme cytidine-5'-triphosphate synthetase. The enzyme is important in the biosynthesis of phospholipids and nucleic acids, and plays a key role in cell growth, development, and tumorigenesis. The region to which the CTPS gene has been mapped is the location of breakpoints involved in several tumor types [PMID 11125071]. The gene encoding the enzyme was isolated, sequenced, and used for complementing a mutant hamster cell line [PMID 2113467]. Expression of the enzyme in Saccharomyces cerevisiae revealed phosphorylation by protein kinase A [PMID 16179339].
   enzyme: CTP synthase, encoded by CTPS2; evidence: experimental, PMID 10899599, 16179339. Note: The protein encoded by this gene catalyzes the formation of CTP from UTP with the concomitant deamination of glutamine to glutamate. This protein is the rate-limiting enzyme in the synthesis of cytosine nucleotides, which play an important role in various metabolic processes and provide the precursors necessary for the synthesis of RNA and DNA. Cancer cells that exhibit increased cell proliferation also exhibit an increased activity of this encoded protein. Thus, this protein is an attractive target for selective chemotherapy. Two alternatively spliced transcript variants encoding the same protein have been described for this gene [PMID 11125071]. The gene has been cloned and sequenced, and was used to complement the cytidine-requiring CTP synthetase deficient mutant JF618 of Escherichia coli [PMID 10899599]. Expression of the gene in Saccharomyces cerevisiae revealed phosphorylation by protein kinase A [PMID 16179339].
2. 2 H2O + CTP => 2 H+ + CMP + 2 phosphate (EC 3.6.1.5)
   enzyme: Soluble calcium-activated nucleotidase 1, encoded by CANT1
3. UTP + 2 H2O => UMP + 2 H+ + 2 phosphate (EC 3.6.1.5)
   enzyme: Soluble calcium-activated nucleotidase 1, encoded by CANT1
   enzyme: UTP diphosphohydrolase, encoded by ENTPD1; cofactors: Ca2+; located in plasma membrane; evidence: experimental, PMID 8955160. Note: Ectonucleoside triphosphate diphosphohydrolases (also known as apyrases) are enzymes that are attached to membranes but located mostly outside the cell and hydrolize phosphate groups off nucleoside triphosphates. They are not able to hydrolyze the bond between the alpha phosphate group and a carbon atom, and thus leave a nucleoside monophosphate and inorganic phosphates are their products. Several types of such enzymes have been characterized from eukaryotes. Some of them, like type 1, 3 and 8, can also hydrolyze a phosphate group of nucleoside diphosphates, although with lower activity. Most of the enzymes have a wide substrate range. For example, the enzyme from chicken can accept ATP, UTP, CTP, GTP and ITP. The different types of these enzymes found in humans are specialized for different roles. The main role of the type 1 enzyme is in the prevention of platelet aggregation by hydrolyzing platelet-activating ADP to AMP [PMID 8996251, 12234494, 12067895]. The enzyme was described independently as the CD39 cell surface glycoprotein [PMID 7930580] and Vascular ATP diphosphohydrolase [PMID 8529670]. Expression of the CD39 cDNA in COS7 cells proved that the two enzymes were actually a single entity [PMID 8955160, 8626624]. The protein has been purified to homogeneity and shown to be a glycoprotein [PMID 8529670]. Activity is dependent on the addition of the divalent cations Ca2+ or Mg2+. The gene encoding the enzyme has been traced to chromosome band 10q24 [PMID 9226376]. Another cDNA clone encoding the enzyme has been isolated from human placenta and sequenced. Analysis showed a hydrophobic region near the N-terminus, which anchors the enzyme to the plasma membrane [PMID 10405171].

Genes (5): CTPS1, CTPS2, CANT1, ENTPD1, ENTPD2

Pathway name: UTP and CTP dephosphorylation II

Identifier: PWY-7177
Synonyms: pyrimidine nucleotides dephosphorylation
Pathway class: UTP and CTP Dephosphorylation
